# S-adenosyl-L-methionine:catechol O-methyltransferase
KEGG reaction R02534

## Equation
S-Adenosyl-L-methionine + L-Noradrenaline <=> S-Adenosyl-L-homocysteine + L-Normetanephrine

## Compounds
* S-Adenosyl-L-methionine (C00019, C15H22N6O5S)
* S-Adenosyl-L-homocysteine (C00021, C14H20N6O5S)
* L-Noradrenaline (C00547, C8H11NO3)
* L-Normetanephrine (C05589, C9H13NO3)

## Substrate-product pairs
* S-Adenosyl-L-methionine / S-Adenosyl-L-homocysteine (RC00003)
* L-Noradrenaline / L-Normetanephrine (RC00392)

## Pathways
* Tyrosine metabolism (map00350)
* Metabolic pathways (map01100)

## Enzymes
* catechol O-methyltransferase (EC 2.1.1.6)

## Orthologs
* catechol O-methyltransferase (COMT, TOMT, K00545): human TOMT, COMT, LRTOMT

## Cross-references
* RHEA: 72250
